glycerophosphodiester degradation

2 reactions in ModelSEED biochemistry, ordered through shared intermediates.

1. glycerophosphodiester phosphodiesterase (rxn19868): H2O + Glycerophosphodiesters <=> H+ + Glycerol-3-phosphate + Alcohols. EC 3.1.4.46
2. anaerobic glycerol-3-phosphate dehydrogenase (rxn26196): Glycerol-3-phosphate + ETR-Quinones <=> Glycerone-phosphate + ETR-Quinols. EC 1.1.5.3

Classes: Glycerol Degradation; Alcohol Degradation; Degradation/Utilization/Assimilation

Contained in: glycerol and glycerophosphodiester degradation